Cytochrome c oxidase subunit 1 (gene COI, UniProt A1XP62, BMDBP00063)

Organism: Bos taurus
Type: enzyme
General function: Energy production and conversion
Specific function: Cytochrome c oxidase is the component of the respiratory chain that catalyzes the reduction of oxygen to water. Subunits 1-3 form the functional core of the enzyme complex. CO I is the catalytic subunit of the enzyme. Electrons originating in cytochrome c are transferred via the copper A center of subunit 2 and heme A of subunit 1 to the bimetallic center formed by heme A3 and copper B.

Pathways:
Energy metabolism; Oxidative phosphorylation

Associated metabolites:
Copper; Iron; Heme